iAB_RBC_283: Citric Acid Cycle
Organism: Homo sapiens
3 reactions and 3 genes.

reaction | equation | compartment | EC | gene rule | PMID
FUM: Fumarase | Fumarate + H2O <=> L-Malate | cytosol | 4.2.1.2 | FH | -
MDH: Malate dehydrogenase | L-Malate + NAD+ <=> H+ + NADH + Oxaloacetate | cytosol | 1.1.1.37, 1.1.1.299 | MDH1 | -
ICDHyr: Isocitrate dehydrogenase (NADP) | Isocitrate + NADP+ => 2-Oxoglutarate + CO2 + NADPH | cytosol | 1.1.1.42 | IDH1 | -